Metabolic engineering of Clostridium ljungdahlii for the production of hexanol and butanol from CO2 and H2
Metabolic engineering of Clostridium ljungdahlii for the production of hexanol and butanol from CO2 and H2. Ira Lauer, et al. Microb Cell Fact. 2022;21:85. PMC9107641, F2

Designed pathway for butanol and hexanol biosynthesis and the corresponding plasmids. A Schematic representation of the heterologous butanol and hexanol biosynthesis pathway. ThlA1/2: thiolase A1/2; Hbd1/2: hydroxybutyryl-CoA-dehydrogenase 1/2; Crt1/2: crotonase 1/2; Bcd-EtfA/B complex = Bcd 1/2: butyryl-CoA-dehydrogenase 1/2; EtfA/B 1/2: electron transferring protein A/B 1/2 (all genes from C. kluyveri); AdhE2: bifunctional aldehyde-alcohol-dehydrogenase from C. acetobutylicum. Two molecules of acetyl-CoA are condensed by acetyl-CoA acetyltransferase (ThlA) to form acetoacetyl-CoA, which is then reduced to 3-hydroxybutyryl-CoA by 3-hydroxybutyryl-CoA dehydrogenase (Hbd) with NADH as the electron donor. In the next step, 3-hydroxybutyryl-CoA is dehydrated by crotonase (Crt) to form crotonyl-CoA, which is then reduced with NADH and oxidized ferredoxin (Fd) by a Flavin-based electron bifurcating butyryl-CoA dehydrogenase (Bcd) to form butyryl-CoA. From here, butanol can be produced via two reduction steps with NADH as the electron donor, catalyzed by a bifunctional aldehyde dehydrogenase/alcohol dehydrogenase (AdhE2). Alternatively, for the generation of hexanol, a third acetyl group derived from acetyl-CoA is added to the butyryl-CoA to produce 3-ketohexanoyl-CoA. Analogous to the steps in which acetoacetyl-CoA is converted to butyryl-CoA, 3-ketohexanoyl-CoA is again reduced with NADH, dehydrated, and reduced again by a bifurcating butyryl-CoA dehydrogenase to form hexanoyl-CoA. A bifunctional aldehyde dehydrogenase/alcohol dehydrogenase then catalyzes the final reduction steps to form hexanol, with NADH as the electron donor. Butyrate and caproate are potential side products and can be derived from butyryl-CoA and hexanoyl-CoA, respectively, with butyryl phosphate and caproyl phosphate as the corresponding intermediates. After reduction of the acids butyrate and caproate to the respective aldehydes via the native AOR (aldehyde:ferredoxin oxidoreductase) the molecules can be further converted to the alcohols butanol and hexanol. These alternative pathways allow the conservation of energy in form of ATP production via substrate level phosphorylation and are shown in grey (adapted from []) B Schematic representation of pIM Hex#15. The integration cassette consisting of a butanol-hexanol biosynthesis cluster and the adjacent ermC sequence is flanked by the mycomar sites (ITR–inverted terminal repeats) which allow integration catalyzed by the xylose-inducible Himar1 transposase. C Schematic representation of the Ccar1 cassette with the butanol/ hexanol biosynthesis cluster of C. carboxidivorans (pIM Ccar1)

Text mining of the figure suggests these Homo sapiens genes: HBD, COCH, CCAR1, POR
